Organism: Aquifex aeolicus (strain VF5)

Member: 5,10-methylenetetrahydrofolate reductase, gene metF (aq_1429), UniProt O67422, EC 1.5.1.54
  (6R)-5,10-methylene-5,6,7,8-tetrahydrofolate + NADH + H(+) => (6S)-5-methyl-5,6,7,8-tetrahydrofolate + NAD(+) [RHEA:19821]
  Cofactors: FAD
  Evidence for the pathway: by similarity

Sub-pathway: L-homoserine from L-aspartate
Step 1 of 3: Aspartokinase, gene lysC (aq_1152), UniProt O67221, EC 2.7.2.4
  L-aspartate + ATP = 4-phospho-L-aspartate + ADP [RHEA:23776]
Step 2 of 3: Aspartate-semialdehyde dehydrogenase, gene asd (aq_1866), UniProt O67716, EC 1.2.1.11
  L-aspartate 4-semialdehyde + phosphate + NADP(+) = 4-phospho-L-aspartate + NADPH + H(+) [RHEA:24284]
  Evidence for the pathway: by sequence model

Sub-pathway: L-methionine from L-homocysteine (MetE route)
Step 1 of 1: 5-methyltetrahydropteroyltriglutamate--homocysteine methyltransferase, gene metE (aq_1710), UniProt O67606, EC 2.1.1.14
  5-methyltetrahydropteroyltri-L-glutamate + L-homocysteine = tetrahydropteroyltri-L-glutamate + L-methionine [RHEA:21196]
  Cofactors: Zn(2+)
  Function: Catalyzes the transfer of a methyl group from 5-methyltetrahydrofolate to homocysteine resulting in methionine formation.
  Evidence for the pathway: by sequence model

Pathway: L-methionine biosynthesis via de novo pathway (amino-acid biosynthesis) in Aquifex aeolicus (strain VF5).
